Reaction: H(+) + 5-phospho-L-arabinonate = L-arabino-1,4-lactone 5-phosphate + H2O
Mass and charge balanced.
Compounds:
- H(+) (MNXM1; mnx:PROTON), H, charge 1, SMILES [H+]
- 5-phospho-L-arabinonate (MNXM745065; chebi:136756), C5H8O9P, charge -3, SMILES O=C([O-])[C@H](O)[C@@H](O)[C@@H](O)COP(=O)([O-])[O-]
- L-arabino-1,4-lactone 5-phosphate (MNXM745063; chebi:136753), C5H7O8P, charge -2, SMILES O=C1O[C@@H](COP(=O)([O-])[O-])[C@H](O)[C@H]1O
- H2O (WATER; mnx:WATER), H2O, charge 0, SMILES [H]O[H]

The same reaction in each source database:
- KEGG: L-Arabino-1,4-lactone 5-phosphate + H2O <=> 5-Phospho-L-arabinate
- MetaCyc: L-arabino-1,4-lactone 5-phosphate + H2O => 5-phospho-L-arabinate + H+
- Rhea: L-arabino-1,4-lactone 5-phosphate + H2O = 5-phospho-L-arabinonate + H(+)
- ModelSEED: H2O + L-arabino-1,4-lactone 5-phosphate = H+ + 5-phospho-L-arabinate

Names: 5-phospho-L-arabino-1,4-lactone hydrolase; 5-phospho-D-xylono-1,4-lactonase; 1,4-lactonase
EC numbers: 3.1.1.104 (5-phospho-D-xylono-1,4-lactonase); 3.1.1.25 (1,4-lactonase); 3.1.1.w
Source identifiers: KEGG R12249, MetaCyc RXN-19754, Rhea 52648, ModelSEED rxn43594
MetaNetX MNXR169904
